EC 1.1.3.38: vanillyl-alcohol oxidase (BRENDA) (part 1 of 3)
Reaction: Vanillyl alcohol + O2 = Vanillin + H2O2
Class: Oxidoreductases > Acting on the CH-OH group of donors > With oxygen as acceptor
Synonyms: 4-allylphenol oxidase, 4-hydroxy-2-methoxybenzyl alcohol oxidase, Aryl-alcohol oxidase, EUGO, HMFO, Oxidase, vanillyl alcohol, RHA1_ro03282, vanillyl-alcohol oxidase, VAO, VAOA
KEGG pathways: Aminobenzoate degradation; Microbial metabolism in diverse environments

Protein in Penicillium simplicissimum: studied in [Van der Heuvel 1998, Fraaije 1995, De Jong 1992, Fraaije 1998a, Fraaije 1997a, Fraaije 1997b, Fraaije 1998b, Drijfhout 1998, Mattevi 1997a, Mattevi 1997b, van den Heuvel 2001a, van den Heuvel 2000a, van den Heuvel 2001b, van den Heuvel 2001c, van den Heuvel 2000b, Tahallah 2002]; VAOA (P56216) (CBS170.90) [Benen 1998]; VAOA (P56216) [Fraaije 1999, Fraaije 2000, van den Heuvel 2004, van den Heuvel 2000c, Jin 2008, Ewing 2016a, Ewing 2016b, Ewing 2017, Ewing 2018, Gygli 2017]; CBS 170.90 [Overhage 2006]
Reaction and mechanism in Penicillium simplicissimum: Vanillyl alcohol + O2 = vanillin + H2O2 (hydride transfer mechanism involving a p-quinone methide intermediate is proposed for the reaction with 4-allylphenols) [Fraaije 1995]; Vanillyl alcohol + O2 = vanillin + H2O2 (the shape of the active-site cavity controls substrate specificity by providing a size exclusion mechanism. Inside the cavity the substrate aromatic ring is positioned at an angle of 18° to the flavin ring) [Mattevi 1997a]
Natural substrates and products in Penicillium simplicissimum: covalent flavinylation of vanillyl-alcohol oxidase is an autocatalytic process [Jin 2008]; vanillyl alcohol + O2 -> vanillin + H2O2 [Jin 2008, Ewing 2016a]
Substrates and products in Penicillium simplicissimum: (R)-1-(4'-Hydroxyphenyl)ethanol + O2 -> ? [Van der Heuvel 1998]; (R,S)-1-(4'-Hydroxyphenyl)propanol + O2 -> ? [Van der Heuvel 1998]; (S)-1-(4'-Hydroxyphenyl)ethanol + O2 -> ? [Van der Heuvel 1998, Fraaije 1995]; 1-(4'-Hydroxyphenyl)-2-butanone + O2 -> ? [Van der Heuvel 1998]; 1-(4'-Hydroxyphenyl)-2-butanone + O2 <=> ? (i.e., frambinon) [Van der Heuvel 1998]; 2-(4'-Hydroxyphenyl)ethanol + O2 -> ? [Van der Heuvel 1998]; 2-Methoxy-4-n-propylphenol + O2 -> 1-(4'-Hydroxy-3'-methoxyphenyl)propanol (product: 90% 4-hydroxyphenylalcohol + 10% 4-hydroxyphenylalkene. Less than 1% cis-4-hydroxyphenylalkene + more than 99% trans-4-hydroxyphenylalkene) [Van der Heuvel 1998]; 3-(4'-Hydroxyphenyl)propanol + O2 -> ? [Van der Heuvel 1998]; 4-(3'-methylcrotyl)phenol + O2 -> 4-[(1E)-3-hydroxy-3-methylbut-1-en-1-yl]phenol + 4-[(1E)-3-methylbuta-1,3-dien-1-yl]phenol (product: 40% 4-hydroxyphenylalcohol + 60% 4-hydroxyphenylalkene. 100% trans-4-hydroxyphenylalkene) [Van der Heuvel 1998]; 4-ethylphenol + O2 -> 1-(4'-hydroxyphenyl)ethanol + 4-vinylphenol + 4-hydroxyacetophenone (product: 76% 4-hydroxyphenolalcohol + 24% 4-hydroxyphenylalkene) [Van der Heuvel 1998]; 4-isopropylphenol + O2 -> 4-(2-hydroxypropan-2-yl)phenol + 4-isopropenylphenol (product: 20% 4-hydroxyphenylalcohol + 80% 4-hydroxyphenylalkene) [Van der Heuvel 1998]; 4-n-butylphenol + O2 -> 4-[(1E)-but-1-en-1-yl]phenol + 4-[(1Z)-but-1-en-1-yl]phenol (product: 93% cis-4-hydroxyphenylalkene + 7% trans-4-hydroxyphenylalkene) [Van der Heuvel 1998]; 4-n-heptylphenol + O2 -> 4-[(1E)-hept-1-en-1-yl]phenol + 4-[(1Z)-hept-1-en-1-yl]phenol (product: 50% cis-4-hydroxyphenylalkene + 50% trans-4-hydroxyphenylalkene) [Van der Heuvel 1998]; 4-n-pentylphenol + O2 -> 4-[(1E)-pent-1-en-1-yl]phenol + 4-[(1Z)-pent-1-en-1-yl]phenol + H2O2 (product: 60% cis-4-hydroxyphenylalkene + 40% trans-4-hydroxyphenylalkene) [Van der Heuvel 1998]; 4-Propylphenol + O2 -> 1-(4'-Hydroxyphenyl)propanol + 4-propenylphenol + 1-(4'-hydroxyphenyl)propanone (4-n-propylphenol; product: 45% cis-4-hydroxyphenylalkene + 55% trans-4-hydroxyphenylalkene) [Van der Heuvel 1998]; 4-sec-butylphenol + O2 -> 4-(2-hydroxybutan-2-yl)phenol + 4-(but-1-en-2-yl)phenol + 4-[(2Z)-but-2-en-2-yl]phenol (product: 26% 4-hydroxyphenylalcohol + 74% 4-hydroxyphenylalkene. 100% cis-4-hydroxyphenylalkene) [Van der Heuvel 1998]; 5,6,7,8-tetrahydro-2-naphthol + O2 -> ? (product: 4% 4-hydroxyphenylalcohol + 94% 4-hydroxyphenylalkene + 2% 4-hydroxyphenylalkanone) [Van der Heuvel 1998]
Substrates and products in Penicillium simplicissimum: 5-indanol + O2 -> ? (product: 16% 4-hydroxyphenylalcohol + 24% 4-hydroxyphenylalkene + 60% 4-hydroxyphenylalkanone) [Van der Heuvel 1998]; 4-(3'-methylcrotyl)phenol + O2 -> 4-[(1E)-3-hydroxy-3-methylbut-1-en-1-yl]phenol + 4-[(1E)-3-methylbuta-1,3-dien-1-yl]phenol [Fraaije 1995]; 4-(methoxymethyl)phenol + O2 + H2O -> 4-hydroxybenzaldehyde + methanol + H2O2 [Fraaije 1995]; 4-hydroxy-3-methoxybenzylamine + O2 + H2O -> vanillin + H2O2 + NH3 (i.e. vanillylamine) [Fraaije 1995]; 4-hydroxy-3-methoxyphenylglycol + O2 + H2O -> 2-hydroxy-1-(4-hydroxy-3-methoxyphenyl)ethan-1-one + H2O2 [Fraaije 1995]; 4-n-pentylphenol + O2 -> 4-[(1E)-pent-1-en-1-yl]phenol + 4-[(1Z)-pent-1-en-1-yl]phenol + H2O2 [Fraaije 1995]; chavicol + O2 + H2O -> coumaryl alcohol + H2O2 [Fraaije 1995, Ewing 2017, Ewing 2018]; eugenol + O2 + H2O -> coniferyl alcohol + H2O2 [Fraaije 1995, van den Heuvel 2001a, Tahallah 2002, Overhage 2006, Ewing 2016a, Ewing 2018]; metanephrine + O2 -> ? [Fraaije 1995]; enzyme also catalyzes the oxidative deamination of 4-hydroxybenzylamines and the oxidative demethylation of 4-(methoxymethyl)phenols [Fraaije 1995]; norepinephrine + O2 -> ? [Fraaije 1995]; normetanephrine + O2 -> ? [Fraaije 1995]; vanillyl alcohol + O2 -> vanillin + H2O2 [Fraaije 1995, De Jong 1992, Fraaije 1998a, Fraaije 1997a, Fraaije 1997b, van den Heuvel 2004, Ewing 2017, Ewing 2018, Gygli 2017]; 4-hydroxybenzyl alcohol + O2 -> 4-hydroxybenzaldehyde + H2O2 (at 75% of the activity with vanillyl alcohol) [De Jong 1992]; vanillyl alcohol + phenazine methosulfate -> vanillin + reduced phenazine methosulfate [De Jong 1992]; 4-(methoxymethyl)phenol + O2 + H2O -> 4-hydroxybenzaldehyde + methanol + H2O2 (upon reduction, a binary complex is produced composed of the p-quinone methide of 4-(methoxymethyl)phenol and reduced enzyme) [Fraaije 1997b]; 4-ethylphenol + O2 -> 1-(4'-hydroxyphenyl)ethanol + 4-vinylphenol + 4-hydroxyacetophenone (transient intermediate: p-quinone methide of the aromatic substrate in complex with reduced enzyme. Ordered sequential binding mechanism in which the rate of flavin reduction determines the turnover rate while the reduced enzyme-p-quinone methide binary complex rapidly reacts with dioxygen) [Fraaije 1998b]; 4-Methylphenol + O2 -> ? (transient intermediate: p-quinone methide of the aromatic substrate in complex with reduced enzyme. Ordered sequential binding mechanism in which the rate of flavin reduction determines the turnover rate while the reduced enzyme-p-quinone methide binary complex rapidly reacts with dioxygen) [Fraaije 1998b]
Substrates and products in Penicillium simplicissimum: 4-Propylphenol + O2 -> 1-(4'-Hydroxyphenyl)propanol + 4-propenylphenol + 1-(4'-hydroxyphenyl)propanone [Fraaije 1998b]; propylphenol + O2 <=> ? [Fraaije 1998b]; 2-Methoxy-4-n-propylphenol + O2 -> 1-(4'-Hydroxy-3'-methoxyphenyl)propanol (product: 94% R-enantiomer of 1-(4'-hydroxy-3'-methoxyphenyl)propanol) [Drijfhout 1998]; 4-ethylphenol + O2 -> 1-(4'-hydroxyphenyl)ethanol + 4-vinylphenol + 4-hydroxyacetophenone (product: 94% R-enantiomer of 1-(4'-hydroxyphenyl)ethanol. 78% 1-(4'-hydroxyphenyl)ethanol + 18% 4-vinylphenol + 4% 4-hydroxyacetophenone) [Drijfhout 1998]; 4-Propylphenol + O2 -> 1-(4'-Hydroxyphenyl)propanol + 4-propenylphenol + 1-(4'-hydroxyphenyl)propanone (product: 94% R-enantiomer of 1-(4'-hydroxyphenyl)propanol. 78% 1-(4'-hydroxyphenyl)propanol + 18% 4-propenylphenol + 4% 1-(4'-hydroxyphenyl)propanone) [Drijfhout 1998]; 3-methoxy-4-hydroxybenzyl alcohol + O2 -> 3-methoxy-4-hydroxybenzaldehyde + H2O2 (i.e. vanillyl alcohol; product: i.e. vanillin) [van den Heuvel 2001a]; 4-butylphenol + O2 -> 4-but-1-en-1-ylphenol + 4-[(1R)-1-hydroxybutyl]phenol (product: mutant D170E: 0% alcohol + 100% alkene. Mutant D170S: 82% alcohol + 18% alkene) [van den Heuvel 2001a, van den Heuvel 2000a]; 4-ethylphenol + O2 + H2O -> (R)-1-(4'-hydroxyphenyl)ethanol + H2O2 (product: product formed by wild-type enzyme and mutant enzymes D170S and D170A.D170A/T457E and D170S/T457E form (S)-1-(4'-hydroxyphenyl)ethanol. The hydroxylation reaction in D170S is nearly completely blocked and this mutant converts short-chain alkylphenols to the corresponding alkenes. Mutant D170E: 8% alcohol + 92% alkene. Mutant D170S: 92% alcohol + 8% alkene) [van den Heuvel 2001a]; 4-isopropylphenol + O2 -> 4-isopropenylphenol + ? (product: mutant D170E: 8% alcohol + 92% alkene. Mutant D170S: 80% alcohol + 20% alkene) [van den Heuvel 2001a, van den Heuvel 2000a]; 4-n-propylphenol + O2 -> 1-(4'-hydroxyphenyl)propanol + 4-(prop-1-en-1-yl)phenol (product: mutant D170E: 7% alcohol + 93% alkene. Mutant D170S: 96% alcohol + 4% alkene) [van den Heuvel 2001a, van den Heuvel 2000a]; 4-sec-butylphenol + O2 -> ? (product: mutant D170E: 1% alcohol + 99% alkene. Mutant D170S: 78% alcohol + 22% alkene) [van den Heuvel 2001a, van den Heuvel 2000a]; short-chain 4-alkylphenols are predominantly hydroxylated to (R)-1-(4'-hydroxyphenyl) alcohols, whereas medium-chain 4-alkylphenols are dehydrogenated to the corresponding 1-(4'-hydroxyphenyl) alkenes [van den Heuvel 2001a]
Substrates and products in Penicillium simplicissimum: 4-ethylphenol + O2 + H2O -> (R)-1-(4'-hydroxyphenyl)ethanol + 4-vinylphenol + H2O2 (product: product formed by wild-type enzyme and mutant enzyme D170S. The hydroxylation reaction in D170S is nearly completely blocked and this mutant converts short-chain alkylphenols to the corresponding alkenes. Mutant D170E: 8% alcohol + 92% alkene. Mutant D170S: 92% alcohol + 8% alkene) [van den Heuvel 2000a]; 4-Propylphenol + O2 <=> 1-(4'-Hydroxyphenyl)propanol + 4-propenylphenol + 1-(4'-hydroxyphenyl)propanone [van den Heuvel 2000a]; p-cresol + O2 -> ? [van den Heuvel 2000a, van den Heuvel 2004]; 4-propylphenol + O2 -> (R)-1-(4'-hydroxyphenyl)propanol + cis-1-(4'-hydroxyphenyl)propene + trans-1-(4'-hydroxyphenyl)propene (product: in an aqueous medium the enzyme produces mainly (R)-1-(4'-hydroxyphenyl)propanol and low but equal amounts of cis-1-(4'-hydroxyphenyl)propene and trans-1-(4'-hydroxyphenyl)propene. In acetonitrile or toluene the concentration of the alcohol product decreases and the concentration of the cis-alkene product, but not the trans-alkene product increases) [van den Heuvel 2001b]; creosol + O2 -> vanillin + ? (the conversion of cresol proceeds via a two-step enzymatic process. In the first step creosol is hydroxylated to yield vanillyl alcohol, and in the second step vanillyl alcohol is oxidized to yield vanillin) [van den Heuvel 2001c]; vanillylamine + O2 -> ? [van den Heuvel 2001c]; 4-(methoxymethyl)phenol + O2 -> ? [Fraaije 1999, van den Heuvel 2000b, Fraaije 2000, van den Heuvel 2004]; eugenol + O2 -> ? [van den Heuvel 2000b, van den Heuvel 2004]; vanillyl alcohol + O2 -> ? [van den Heuvel 2000b]; 2-amino-p-cresol + O2 -> ? [van den Heuvel 2004]; 2-methyl-p-cresol + O2 -> ? [van den Heuvel 2004]; creosol + O2 -> ? [van den Heuvel 2004]; 4-(methoxymethyl)phenol + O2 + H2O -> 4-hydroxybenzaldehyde + methanol + H2O2 (product: like native enzyme the mutant enzymes T457E, D170A and d170S preferentially form the (R)-enantiomer. The mutant enzymes D170A/T457E and D170S/T457E exhibit an inverted stereospecificity) [van den Heuvel 2000c]; 4-ethylphenol + O2 + H2O => (R)-1-(4'-hydroxyphenyl)ethanol + H2O2 (product: predominant product of wild-type enzyme and of mutant T457E) [van den Heuvel 2000c]; 4-ethylphenol + O2 + H2O => (S)-1-(4'-hydroxyphenyl)ethanol + H2O2 (product: predominant product of mutant D170S/T457E) [van den Heuvel 2000c]; 4-ethylphenol + O2 + H2O -> ? + H2O2 [Ewing 2016a]; 4-cyclohexylphenol + O2 -> ? [Ewing 2018]
Substrates and products in Penicillium simplicissimum: 4-cyclopentylphenol + O2 -> 4-(1-cyclopenten-1-yl)phenol [Ewing 2018]; 4-ethylphenol + O2 + H2O -> 1-(4'-hydroxyphenyl)ethanol + H2O2 [Ewing 2018]; 4-n-propylphenol + O2 -> ? [Ewing 2018]; creosol + O2 -> vanillin + H2O [Gygli 2017]
Cofactors in Penicillium simplicissimum: FAD (protein-bound) [Fraaije 1995, Mattevi 1997a]; 8alpha-(N3-Histidyl)-FAD (the octamer contains 1 mol of covalently-bound flavin per mol of subunit) [De Jong 1992]; flavin (a covalent 5-(4'-hydroxybenzyl)-FAD adduct is formed during reaction with 4-methylphenol) [Fraaije 1998b]; FAD (covalently bound) [Benen 1998, Tahallah 2002]; 8alpha-(N3-Histidyl)-FAD (covalently bound prosthetic group) [Mattevi 1997b]; FAD (covalently bound in wild-type enzyme and mutant enzymes D170E and D170S, 50% of the FAD is covalently bound in mutant enzyme D170A and no FAD is covalently bound in mutant enzyme D170N) [van den Heuvel 2001a]; FAD (although mutations H422A, H422T or H422C, prevents covalent linkage of FAD, mutant enzymes contains tightly bound FAD. Covalent histidyl-FAD bond is not essential for FAD binding) [Fraaije 1999]; FAD [van den Heuvel 2000b, Ewing 2016a, Gygli 2017]; FAD (covalently bound. Covalent flavinylation is an autocatalytical process in which His61 plays a crucial role by activating His422) [Fraaije 2000]; FAD (a 8alpha-histidyl-C6-cysteinyl bound FAD, vanillyl-alcohol oxidase contains a covalently alpha-histidyl bound FAD, which represents the most frequently encountered covalent flavin-protein linkage, autocatalytic incorporation mechanism, overview. Incubation of recombinant apoVAO with FAD results in full restoration of enzyme activity dependent on FAD concentration, displaying a hyperbolic relationship with KFAD = 0.0023 mM, kactivation = 0.13/min. Formation of the covalent flavin-protein bond is an autocatalytic process, which proceeds via a reduced flavin intermediate, overview) [Jin 2008]; no activity with riboflavin, FMN, ADP, or AMP [Jin 2008]; FAD (covalently bound FAD) [Ewing 2017]
Inhibitors (-) in Penicillium simplicissimum: 4-vinylphenol [Van der Heuvel 1998]; Medium-chain 4-alkylphenol (product inhibition) [Van der Heuvel 1998]; isoeugenol [Fraaije 1995, Fraaije 1997a, Mattevi 1997a]; 4-hydroxyphenylethyl alcohol [De Jong 1992]; cinnamyl alcohol (strong competitive inhibitor of vanillyl-alcohol oxidation) [De Jong 1992]; p-mercuribenzoate (one Cys residue reacts rapidly without loss of enzyme activity, three sulfhydryl groups then react in an 'all or none process' involving enzyme inactivation and dissociation of the octamer into dimers, antichaotropic salts protect from mercuration) [Fraaije 1997a]; 2-Nitro-p-cresol [Mattevi 1997a]; 4-(1-Heptenyl)-phenol (the crystal structure of the enzyme in complex with the inhibitor shows that the catalytic cavity is completely filled by the inhibitor) [Mattevi 1997a]; p-Cresol [Mattevi 1997a]; Br- [van den Heuvel 2001b]; Cl- [van den Heuvel 2001b]; thiocyanate [van den Heuvel 2001b]; ADP (competitive) [Fraaije 2000]; AMP [Fraaije 2000]; chavicol (substrate inhibition) [Ewing 2017]; isoeugenol (competitive inhibitor, isoeugenol is predominantly in its deprotonated form when bound to wild-type VAOA, but predominantly in its protonated form when bound to the variants Y108F or Y503F) [Ewing 2017]
Ki in Penicillium simplicissimum: 70 mM for thiocyanate (pH 7.5, 25°C) [van den Heuvel 2001b]; 102 mM for Br- (pH 7.5, 25°C) [van den Heuvel 2001b]; 120 mM for Cl- (pH 7.5, 25°C) [van den Heuvel 2001b]; 0.45 mM for chavicol (mutant Y503F, pH 7.5, 25°C) [Ewing 2017]; 1.4 mM for chavicol (mutant Y108F/Y503F, pH 7.5, 25°C) [Ewing 2017]; 2.9 mM for chavicol (mutant Y108F, pH 7.5, 25°C) [Ewing 2017]; 7 mM for chavicol (wild-type, pH 7.5, 25°C) [Ewing 2017]
KM in Penicillium simplicissimum: 0.002 mM for 4-n-butylphenol [Van der Heuvel 1998]; 0.004 mM for 4-Propylphenol [Van der Heuvel 1998]; 0.006 mM for 2-Methoxy-4-n-propylphenol [Van der Heuvel 1998]; 0.008 mM for 4-n-pentylphenol [Van der Heuvel 1998]; 0.009 mM for 4-Ethylphenol [Van der Heuvel 1998, Fraaije 1998b]; 0.016 mM for 4-isopropylphenol [Van der Heuvel 1998]; 0.026 mM for (S)-1-(4'-hydroxyphenyl)ethanol [Van der Heuvel 1998]; 0.03 mM for (R,S)-1-(4'-Hydroxyphenyl)propanol [Van der Heuvel 1998]; 0.042 mM for 4-n-heptylphenol [Van der Heuvel 1998]; 0.065 mM for 4-(3'-methylcrotyl)phenol [Van der Heuvel 1998, Fraaije 1995]; 0.072 mM for 4-sec-butylphenol [Van der Heuvel 1998]; 0.077 mM for 5-indanol [Van der Heuvel 1998]; 0.094 mM for 5,6,7,8-tetrahydro-2-naphthol [Van der Heuvel 1998]; 0.1 mM for 2-(4'-hydroxyphenyl)ethanol [Van der Heuvel 1998]; 0.128 mM for 1-(4'-Hydroxyphenyl)-2-butanone [Van der Heuvel 1998]; 0.222 mM for (R)-1-(4'-hydroxyphenol)ethanol [Van der Heuvel 1998]; 0.0048 mM for chavicol [Fraaije 1995]; 0.0049 mM for eugenol [Fraaije 1995]; 0.24 mM for 4-Hydroxy-3-methoxybenzylamine [Fraaije 1995]; 0.29 mM for Vanillyl alcohol [Fraaije 1995]; 1.4 mM for normetanephrine [Fraaije 1995]; 1.6 mM for metanephrine [Fraaije 1995]; 2.9 mM for norepinephrine [Fraaije 1995]; 0.012 mM for O2 [De Jong 1992]; 0.043 mM for phenazine methosulfate [De Jong 1992]; 0.73 mM for Vanillyl alcohol [De Jong 1992]; 0.0037 mM for 4-Propylphenol [Fraaije 1998b]; 0.031 mM for 4-Methylphenol [Fraaije 1998b]; 0.003 mM for 4-Propylphenol [Drijfhout 1998]; 0.007 mM for 4-Ethylphenol [Drijfhout 1998]; 0.006 mM for 4-butylphenol (pH 7.5, 25°C, mutant enzyme D170E) [van den Heuvel 2000a]; 0.01 mM for 4-n-Propylphenol (pH 7.5, 25°C, mutant enzyme D170E) [van den Heuvel 2000a]; 0.026 mM for 4-isopropylphenol (pH 7.5, 25°C, mutant enzyme D170S) [van den Heuvel 2000a]; 0.048 mM for 4-Ethylphenol (pH 7.5, 25°C, mutant enzyme D170E) [van den Heuvel 2000a]; 0.062 mM for 4-sec-butylphenol (pH 7.5, 25°C, mutant enzyme D170S) [van den Heuvel 2000a]; 0.075 mM for 4-sec-butylphenol (pH 7.5, 25°C, mutant enzyme D170E) [van den Heuvel 2000a]; 0.088 mM for 4-isopropylphenol (pH 7.5, 25°C, mutant enzyme D170E) [van den Heuvel 2000a]; 0.048 mM for vanillylamine (pH 7.4, 25°C) [van den Heuvel 2001c]; 0.05 mM for creosol (pH 7.4, 25°C) [van den Heuvel 2001c]; 0.034 mM for 4-(Methoxymethyl)phenol (pH 7.5, 25°C, mutant enzyme H422A) [Fraaije 1999]; 0.037 mM for 4-(Methoxymethyl)phenol (pH 7.5, 25°C, mutant enzyme H422C) [Fraaije 1999]
KM in Penicillium simplicissimum: 0.041 mM for 4-(Methoxymethyl)phenol (pH 7.5, 25°C, mutant enzyme H422T) [Fraaije 1999]; 0.002 mM for eugenol (pH 7.5, 25°C, mutant enzyme D170E) [van den Heuvel 2000b]; 0.002 mM for eugenol (pH 7.5, 25°C, mutant enzyme D170S) [van den Heuvel 2000b]; 0.113 mM for 4-(Methoxymethyl)phenol (pH 7.5, 25°C, mutant enzyme D170E) [van den Heuvel 2000b]; 0.34 mM for Vanillyl alcohol (pH 7.5, 25°C, mutant enzyme D170E) [van den Heuvel 2000b]; 0.04 mM for 4-(Methoxymethyl)phenol (pH 7.5, 25°C, mutant enzyme H61T) [Fraaije 2000]; 0.0002 mM for eugenol (pH 10, 25°C, mutant enzyme I238T) [van den Heuvel 2004]; 0.0008 mM for eugenol (pH 10, 25°C, mutant enzyme F454Y) [van den Heuvel 2004]; 0.0008 mM for eugenol (pH 7.5, 25°C, mutant enzyme T505S) [van den Heuvel 2004]; 0.001 mM for 2-methyl-p-cresol (pH 10, 25°C, mutant enzyme E502G) [van den Heuvel 2004]; 0.001 mM for creosol (pH 10, 25°C, mutant enzyme I238T) [van den Heuvel 2004]; 0.001 mM for creosol (pH 10, 25°C, mutant enzyme T505S) [van den Heuvel 2004]; 0.002 mM for eugenol (pH 7.5, 25°C, wild-type enzyme) [van den Heuvel 2004]; 0.002 mM for creosol (pH 10, 25°C, mutant enzyme F454Y) [van den Heuvel 2004]; 0.002 mM for eugenol (pH 10, 25°C, mutant enzyme T505S) [van den Heuvel 2004]; 0.002 mM for creosol (pH 10, 25°C, wild-type enzyme) [van den Heuvel 2004]; 0.003 mM for eugenol (pH 7.5, 25°C, mutant enzyme F454Y) [van den Heuvel 2004]; 0.004 mM for 4-(Methoxymethyl)phenol (pH 10, 25°C, mutant enzyme E502G) [van den Heuvel 2004]; 0.005 mM for eugenol (pH 7.5, 25°C, mutant enzyme E502G) [van den Heuvel 2004]; 0.006 mM for 2-methyl-p-cresol (pH 7.5, 25°C, mutant enzyme F454Y) [van den Heuvel 2004]; 0.006 mM for Vanillyl alcohol (pH 7.5, 25°C, mutant enzyme T505S) [van den Heuvel 2004]; 0.007 mM for 2-methyl-p-cresol (pH 7.5, 25°C, mutant enzyme E502G) [van den Heuvel 2004]; 0.007 mM for Vanillyl alcohol (pH 7.5, 25°C, mutant enzyme F454Y) [van den Heuvel 2004]; 0.007 mM for Vanillyl alcohol (pH 7.5, 25°C, mutant enzyme I238T) [van den Heuvel 2004]; 0.007 mM for 2-methyl-p-cresol (pH 7.5, 25°C, mutant enzyme T505S) [van den Heuvel 2004]; 0.008 mM for eugenol (pH 7.5, 25°C, mutant enzyme I238T) [van den Heuvel 2004]; 0.01 mM for Vanillyl alcohol (pH 10, 25°C, mutant enzyme E502G) [van den Heuvel 2004]; 0.01 mM for Vanillyl alcohol (pH 10, 25°C, mutant enzyme T505S) [van den Heuvel 2004]; 0.013 mM for creosol (pH 7.5, 25°C, mutant enzyme F454Y) [van den Heuvel 2004]; 0.014 mM for 4-(Methoxymethyl)phenol (pH 10, 25°C, mutant enzyme T505S) [van den Heuvel 2004]
KM in Penicillium simplicissimum: 0.015 mM for Vanillyl alcohol (pH 10, 25°C, mutant enzyme F454Y) [van den Heuvel 2004]; 0.017 mM for 2-methyl-p-cresol (pH 7.5, 25°C, mutant enzyme I238T) [van den Heuvel 2004]; 0.019 mM for eugenol (pH 10, 25°C, wild-type enzyme) [van den Heuvel 2004]; 0.02 mM for creosol (pH 7.5, 25°C, wild-type enzyme) [van den Heuvel 2004]; 0.02 mM for 4-(Methoxymethyl)phenol (pH 10, 25°C, mutant enzyme I238T) [van den Heuvel 2004]; 0.021 mM for 2-methyl-p-cresol (pH 7.5, 25°C, wild-type enzyme) [van den Heuvel 2004]; 0.022 mM for Vanillyl alcohol (pH 10, 25°C, mutant enzyme I238T) [van den Heuvel 2004]; 0.023 mM for 4-(Methoxymethyl)phenol (pH 10, 25°C, mutant enzyme F454Y) [van den Heuvel 2004]; 0.027 mM for creosol (pH 7.5, 25°C, mutant enzyme E502G) [van den Heuvel 2004]; 0.029 mM for 2-amino-p-cresol (pH 10, 25°C, mutant enzyme T505S) [van den Heuvel 2004]; 0.031 mM for p-Cresol (pH 7.5, 25°C, wild-type enzyme) [van den Heuvel 2004]; 0.031 mM for creosol (pH 7.5, 25°C, mutant enzyme T505S) [van den Heuvel 2004]; 0.033 mM for 4-(Methoxymethyl)phenol (pH 7.5, 25°C, mutant enzyme T505S) [van den Heuvel 2004]; 0.041 mM for creosol (pH 7.5, 25°C, mutant enzyme I238T) [van den Heuvel 2004]; 0.043 mM for 2-amino-p-cresol (pH 10, 25°C, mutant enzyme E502G) [van den Heuvel 2004]; 0.05 mM for 2-amino-p-cresol (pH 10, 25°C, mutant enzyme I238T) [van den Heuvel 2004]; 0.051 mM for Vanillyl alcohol (pH 7.5, 25°C, mutant enzyme E502G) [van den Heuvel 2004]; 0.051 mM for 4-(Methoxymethyl)phenol (pH 7.5, 25°C, mutant enzyme I238T) [van den Heuvel 2004]; 0.054 mM for 4-(Methoxymethyl)phenol (pH 7.5, 25°C, mutant enzyme F454Y) [van den Heuvel 2004]; 0.058 mM for 4-(Methoxymethyl)phenol (pH 7.5, 25°C, wild-type enzyme) [van den Heuvel 2004]; 0.064 mM for 2-amino-p-cresol (pH 10, 25°C, mutant enzyme F454Y) [van den Heuvel 2004]; 0.064 mM for 4-(Methoxymethyl)phenol (pH 7.5, 25°C, mutant enzyme E502G) [van den Heuvel 2004]; 0.075 mM for Vanillyl alcohol (pH 7.5, 25°C, wild-type enzyme) [van den Heuvel 2004]; 0.11 mM for 4-(Methoxymethyl)phenol (pH 10, 25°C, wild-type enzyme) [van den Heuvel 2004]; 0.118 mM for 2-amino-p-cresol (pH 7.5, 25°C, mutant enzyme I238T) [van den Heuvel 2004]; 0.123 mM for 2-amino-p-cresol (pH 7.5, 25°C, wild-type enzyme) [van den Heuvel 2004]; 0.167 mM for 2-amino-p-cresol (pH 7.5, 25°C, mutant enzyme F454Y) [van den Heuvel 2004]; 0.189 mM for Vanillyl alcohol (pH 10, 25°C, wild-type enzyme) [van den Heuvel 2004]; 0.2 mM for 2-amino-p-cresol (pH 7.5, 25°C, mutant enzyme E502G) [van den Heuvel 2004]
KM in Penicillium simplicissimum: 0.254 mM for 2-amino-p-cresol (pH 7.5, 25°C, mutant enzyme T505S) [van den Heuvel 2004]; 55 mM for 4-(Methoxymethyl)phenol (pH 7.5, 25°Cm wild-type enzyme) [van den Heuvel 2000c]; 65 mM for 4-(Methoxymethyl)phenol (pH 7.5, 25°C, mutant enzyme D170A/T457E) [van den Heuvel 2000c]; 168 mM for 4-(Methoxymethyl)phenol (pH 7.5, 25°C, mutant enzyme T457E) [van den Heuvel 2000c]; 238 mM for 4-(Methoxymethyl)phenol (pH 7.5, 25°C, mutant enzyme D170S/T457E) [van den Heuvel 2000c]; 0.0039 mM for eugenol (wild type enzyme, at pH 7.5 and 25°C) [Ewing 2016a]; 0.012 mM for 4-Ethylphenol (wild type enzyme, at pH 7.5 and 25°C) [Ewing 2016a]; 0.149 mM for Vanillyl alcohol (wild type enzyme, at pH 7.5 and 25°C) [Ewing 2016a]; 0.0065 mM for chavicol (wild-type, pH 7.5, 25°C) [Ewing 2017]; 0.021 mM for chavicol (mutant Y503F, pH 7.5, 25°C) [Ewing 2017]; 0.067 mM for chavicol (mutant Y108F, pH 7.5, 25°C) [Ewing 2017]; 0.074 mM for chavicol (mutant Y108F/Y503F, pH 7.5, 25°C) [Ewing 2017]; 0.149 mM for Vanillyl alcohol (wild-type, pH 7.5, 25°C) [Ewing 2017]; 0.99 mM for Vanillyl alcohol (mutant Y503F, pH 7.5, 25°C) [Ewing 2017]; 1.75 mM for Vanillyl alcohol (mutant Y108F, pH 7.5, 25°C) [Ewing 2017]; 0.129 mM for Vanillyl alcohol (His-tagged recombinant enzyme, pH 7.5, 25°C) [Ewing 2018]
kcat in Penicillium simplicissimum: 0.004 s-1 for 2-(4'-hydroxyphenyl)ethanol [Van der Heuvel 1998]; 0.1 s-1 for 3-(4'-hydroxyphenol)propanol [Van der Heuvel 1998]; 0.3 s-1 for 4-n-pentylphenol [Van der Heuvel 1998, Fraaije 1995]; 0.3 s-1 for 1-(4'-Hydroxyphenyl)-2-butanone [Van der Heuvel 1998]; 0.5 s-1 for 4-sec-butylphenol [Van der Heuvel 1998]; 0.5 s-1 for 5-indanol [Van der Heuvel 1998]; 0.7 s-1 for 5,6,7,8-tetrahydro-2-naphthol [Van der Heuvel 1998]; 1.2 s-1 for 4-n-butylphenol [Van der Heuvel 1998]; 1.3 s-1 for 4-isopropylphenol [Van der Heuvel 1998]; 1.4 s-1 for 4-(3'-methylcrotyl)phenol [Van der Heuvel 1998]; 2.5 s-1 for 4-Ethylphenol [Van der Heuvel 1998, Fraaije 1998b]; 3 s-1 for (R,S)-1-(4'-Hydroxyphenyl)propanol [Van der Heuvel 1998]; 3.2 s-1 for 2-Methoxy-4-n-propylphenol [Van der Heuvel 1998]; 4.2 s-1 for 4-n-Propylphenol [Van der Heuvel 1998, Fraaije 1998b]; 4.4 s-1 for (S)-1-(4'-hydroxyphenyl)ethanol [Van der Heuvel 1998]; 13 s-1 for eugenol [Van der Heuvel 1998]; 0.3 s-1 for norepinephrine [Fraaije 1995]; 0.7 s-1 for normetanephrine [Fraaije 1995]; 0.7 s-1 for (R)-1-(4'-hydroxyphenol)ethanol [Fraaije 1995]; 0.8 s-1 for metanephrine [Fraaije 1995]; 1.3 s-1 for 4-Hydroxy-3-methoxybenzylamine [Fraaije 1995]; 3.6 s-1 for 4-hydroxy-3-methoxyphenylglycol [Fraaije 1995]; 5.3 s-1 for 4-(methoxymethyl)-phenol [Fraaije 1995]; 5.4 s-1 for Vanillyl alcohol [Fraaije 1995]; 6.5 s-1 for chavicol [Fraaije 1995]; 0.005 s-1 for 4-Methylphenol [Fraaije 1998b]; 2.7 s-1 for 4-Ethylphenol [Drijfhout 1998]; 3.9 s-1 for 4-Propylphenol [Drijfhout 1998]; 4.8 s-1 for 2-methoxy-4-propylphenol [Drijfhout 1998]; 0.0001 s-1 for 4-Ethylphenol (pH 7.5, 25°C, mutant enzyme D170S) [van den Heuvel 2000a]; 0.0001 s-1 for 4-butylphenol (pH 7.5, 25°C, mutant enzyme D170S) [van den Heuvel 2000a]; 0.0002 s-1 for p-Cresol (pH 7.5, 25°C, mutant enzyme D170E) [van den Heuvel 2000a]; 0.0002 s-1 for 4-n-Propylphenol (pH 7.5, 25°C, mutant enzyme D170S) [van den Heuvel 2000a]; 0.05 s-1 for 4-sec-butylphenol (pH 7.5, 25°C, mutant enzyme D170E) [van den Heuvel 2000a]; 0.09 s-1 for 4-sec-butylphenol (pH 7.5, 25°C, mutant enzyme D170S) [van den Heuvel 2000a]; 0.12 s-1 for 4-butylphenol (pH 7.5, 25°C, mutant enzyme D170E) [van den Heuvel 2000a]; 0.13 s-1 for 4-isopropylphenol (pH 7.5, 25°C, mutant enzyme D170E) [van den Heuvel 2000a]; 0.17 s-1 for 4-Ethylphenol (pH 7.5, 25°C, mutant enzyme D170E) [van den Heuvel 2000a]; 0.18 s-1 for 4-isopropylphenol (pH 7.5, 25°C, mutant enzyme D170S) [van den Heuvel 2000a]
kcat in Penicillium simplicissimum: 0.26 s-1 for propylphenol (pH 7.5, 25°C, mutant enzyme D170E) [van den Heuvel 2000a]; 0.02 s-1 for vanillylamine (pH 7.4, 25°C) [van den Heuvel 2001c]; 0.07 s-1 for creosol (pH 7.4, 25°C) [van den Heuvel 2001c]; 0.27 s-1 for 4-(Methoxymethyl)phenol (pH 7.5, 25°C, mutant enzyme H422A) [Fraaije 1999]; 0.28 s-1 for 4-(Methoxymethyl)phenol (pH 7.5, 25°C, mutant enzyme H422T) [Fraaije 1999]; 0.32 s-1 for 4-(Methoxymethyl)phenol (pH 7.5, 25°C, mutant enzyme H422C) [Fraaije 1999]; 0.002 s-1 for 4-(Methoxymethyl)phenol (pH 7.5, 25°C, mutant enzyme D170N) [van den Heuvel 2000b]; 0.004 s-1 for 4-(Methoxymethyl)phenol (pH 7.5, 25°C, mutant enzyme D170S) [van den Heuvel 2000b]; 0.004 s-1 for Vanillyl alcohol (pH 7.5, 25°C, mutant enzyme D170S) [van den Heuvel 2000b]; 0.01 s-1 for eugenol (pH 7.5, 25°C, mutant enzyme D170S) [van den Heuvel 2000b]; 0.07 s-1 for 4-(Methoxymethyl)phenol (pH 7.5, 25°C, mutant enzyme D170E) [van den Heuvel 2000b]; 0.34 s-1 for eugenol (pH 7.5, 25°C, mutant enzyme D170E) [van den Heuvel 2000b]; 1.3 s-1 for Vanillyl alcohol (pH 7.5, 25°C, mutant enzyme D170E) [van den Heuvel 2000b]; 0.24 s-1 for 4-(Methoxymethyl)phenol (pH 7.5, 25°C, mutant enzyme H61T) [Fraaije 2000]; 0.001 s-1 for 2-amino-p-cresol (pH 10, 25°C, wild-type enzyme) [van den Heuvel 2004]; 0.002 s-1 for 2-methyl-p-cresol (pH 10, 25°C, wild-type enzyme) [van den Heuvel 2004]; 0.003 s-1 for creosol (pH 8, 25°C, wild-type enzyme) [van den Heuvel 2004]; 0.005 s-1 for creosol (pH 10, 25°C, wild-type enzyme) [van den Heuvel 2004]; 0.01 s-1 for 2-methyl-p-cresol (pH 10, 25°C, mutant enzyme F454Y) [van den Heuvel 2004]; 0.01 s-1 for creosol (pH 8, 25°C, mutant enzyme T505S) [van den Heuvel 2004]; 0.013 s-1 for creosol (pH 10, 25°C, mutant enzyme F454Y) [van den Heuvel 2004]; 0.013 s-1 for creosol (pH 8, 25°C, wild-type enzyme) [van den Heuvel 2004]; 0.015 s-1 for creosol (pH 10, 25°C, mutant enzyme A429V) [van den Heuvel 2004]; 0.015 s-1 for creosol (pH 8, 25°C, mutant enzyme I237T/M437L) [van den Heuvel 2004]; 0.016 s-1 for creosol (pH 8, 25°C, mutant enzyme E502G) [van den Heuvel 2004]; 0.017 s-1 for 2-amino-p-cresol (pH 7.5, 25°C, wild-type enzyme) [van den Heuvel 2004]; 0.017 s-1 for creosol (pH 10, 25°C, mutant enzyme T505S) [van den Heuvel 2004]; 0.017 s-1 for creosol (pH 8, 25°C, mutant enzyme F454Y) [van den Heuvel 2004]; 0.018 s-1 for creosol (pH 8, 25°C, mutant enzyme A429V) [van den Heuvel 2004]; 0.019 s-1 for creosol (pH 10, 25°C, mutant enzyme F93Y/P189S/I238T) [van den Heuvel 2004]

References:
[Van der Heuvel 1998] Van der Heuvel, R.H.H.; Fraaije, M.W.; Laane, C.; van Berkel, W.J.H. Regio- and stereospecific conversion of 4-alkylphenols by the covalent flavoprotein vanillyl-alcohol oxidase (1998), J. Bacteriol., 180, 5646-5651.
[Fraaije 1995] Fraaije, M.W.; Veeger, C.; van Berkel, W.J.H. Substrate specificity of flavin-dependent vanillyl-alcohol oxidase from Penicillium simplicissimum. Evidence for the production of 4-hydroxycinnamyl alcohols from 4-allylphenols (1995), Eur. J. Biochem., 234, 271-277.
[De Jong 1992] De Jong, E.; van Berkel, W.J.H.; van der Zwan, R.P.; de Bont, J.A.M. Purification and characterization of vanillyl-alcohol oxidase from Penicillium simplicissimum. A novel aromatic alcohol oxidase containing covalently bound FAD (1992), Eur. J. Biochem., 208, 651-657.
[Fraaije 1998a] Fraaije, M.W.; Sjollema, K.A.; Veenhuis, M.; van Berkel, W.J.H. Subcellular localization of vanillyl-alcohol oxidase in Penicillium simplicissimum (1998), FEBS Lett., 422, 65-68.
[Fraaije 1997a] Fraaije, M.W.; Mattevi, A.; van Berkel, W.J.H. Mercuration of vanillyl-alcohol oxidase from Penicillium simplicissimum generates inactive dimers (1997), FEBS Lett., 402, 33-35.
[Fraaije 1997b] Fraaije, M.W.; van Berkel, W.J.H. Catalytic mechanism of the oxidative demethylation of 4-(methoxymethyl)phenol by vanillyl-alcohol oxidase. Evidence for formation of a p-quinone methide intermediate (1997), J. Biol. Chem., 272, 18111-18116.
[Fraaije 1998b] Fraaije, M.W.; van der Heuvel, R.H.H.; Roelofs, J.C.A.A.; van Berkel, W.J.H. Kinetic mechanism of vanillyl-alcohol oxidase with short-chain 4-alkylphenols (1998), Eur. J. Biochem., 253, 712-719.
[Drijfhout 1998] Drijfhout, F.P.; Fraaije, M.W.; Jongejan, H.; van Berkel, W.J.H.; Franssen, M.C.R. Enantioselective hydroxylation of 4-alkylphenols by vanillyl alcohol oxidase (1998), Biotechnol. Bioeng., 59, 171-177.
[Mattevi 1997a] Mattevi, A.; Fraaije, M.W.; Mozzarelli, A.; Olivi, L.; Coda, A.; van Berkel, W.J.H. Crystal structures and inhibitor binding in the octameric flavoenzyme vanillyl-alcohol oxidase: the shape of the active-site cavity controls substrate specificity (1997), Structure, 5, 907-920.
[Benen 1998] Benen, J.A.E.; Sanchez-Torres, P.; Wagemaker, M.J.; Fraaije, M.W.; van Berkel, W.J.; Visser, J. Molecular cloning, sequencing, and heterologous expression of the vaoA gene from Penicillium simplicissimum CBS 170.90 encoding vanillyl-alcohol oxidase (1998), J. Biol. Chem., 273, 7865-7872.
[Mattevi 1997b] Mattevi, A.; Fraaije, M.W.; Coda, A.; van Berkel, W.J. Crystallization and preliminary X-ray analysis of the flavoenzyme vanilly-alcohol oxidase from Penicillium simplicissimum (1997), Proteins, 27, 601-603.
[van den Heuvel 2001a] van den Heuvel, R.H.H.; Laane, C.; van Berkel, W.J.H. Exploring the biocatalytic potential of vanillyl-alcohol oxidase by site-directed mutagenesis (2001), Adv. Synth. Catal., 343, 515-520.
[van den Heuvel 2000a] van den Heuvel, R.H.; Fraaije, M.W.; van Berkel, W.J. Direction of the reactivity of vanillyl-alcohol oxidase with 4-alkylphenols (2000), FEBS Lett., 481, 109-112.
[van den Heuvel 2001b] van den Heuvel, R.H.; Partridge, J.; Laane, C.; Halling, P.J.; van Berkel, W.J. Tuning of the product spectrum of vanillyl-alcohol oxidase by medium engineering (2001), FEBS Lett., 503, 213-216.
[van den Heuvel 2001c] van den Heuvel, R.H.; Fraaije, M.W.; Laane, C.; van Berkel, W.J. Enzymatic synthesis of vanillin (2001), J. Agric. Food Chem., 49, 2954-2958.
[Fraaije 1999] Fraaije, M.W.; van den Heuvel, R.H.; van Berkel, W.J.; Mattevi, A. Covalent flavinylation is essential for efficient redox catalysis in vanillyl-alcohol oxidase (1999), J. Biol. Chem., 274, 35514-35520.
[van den Heuvel 2000b] van den Heuvel, R.H.; Fraaije, M.W.; Mattevi, A.; van Berkel, W.J. Asp-170 is crucial for the redox properties of vanillyl-alcohol oxidase (2000), J. Biol. Chem., 275, 14799-14808.
[Fraaije 2000] Fraaije, M.W.; van den Heuvel, R.H.; van Berkel, W.J.; Mattevi, A. Structural analysis of flavinylation in vanillyl-alcohol oxidase (2000), J. Biol. Chem., 275, 38654-38658.
[Tahallah 2002] Tahallah, N.; van den Heuvel, R.H.; van den Berg, W.A.; Maier, C.S.; van Berkel, W.J.; Heck, A.J. Cofactor-dependent assembly of the flavoenzyme vanillyl-alcohol oxidase (2002), J. Biol. Chem., 277, 36425-36432.
[van den Heuvel 2004] van den Heuvel, R.H.; van den Berg, W.A.; Rovida, S.; van Berkel, W.J. Laboratory-evolved vanillyl-alcohol oxidase produces natural vanillin (2004), J. Biol. Chem., 279, 33492-33500.
[van den Heuvel 2000c] van den Heuvel, R.H.; Fraaije, M.W.; Ferrer, M.; Mattevi, A.; van Berkel, W.J. Inversion of stereospecificity of vanillyl-alcohol oxidase (2000), Proc. Natl. Acad. Sci. USA, 97, 9455-9460.
[Overhage 2006] Overhage, J.; Steinbuechel, A.; Priefert, H. Harnessing eugenol as a substrate for production of aromatic compounds with recombinant strains of Amycolatopsis sp. HR167 (2006), J. Biotechnol., 125, 369-376.
[Jin 2008] Jin, J.; Mazon, H.; van den Heuvel, R.H.; Heck, A.J.; Janssen, D.B.; Fraaije, M.W. Covalent flavinylation of vanillyl-alcohol oxidase is an autocatalytic process (2008), FEBS J., 275, 5191-5200.
[Ewing 2016a] Ewing, T.A.; Gygli, G.; van Berkel, W.J. A single loop is essential for the octamerization of vanillyl alcohol oxidase (2016), FEBS J., 283, 2546-2559.
[Ewing 2016b] Ewing, T.A.; Gygli, G.; van Berkel, W.J.H. A single loop is essential for the octamerization of vanillyl alcohol oxidase (2016), FEBS J., 283, 2546-2559 .
[Ewing 2017] Ewing, T.A.; Nguyen, Q.T.; Allan, R.C.; Gygli, G.; Romero, E.; Binda, C.; Fraaije, M.W.; Mattevi, A.; van Berkel, W.J.H. Two tyrosine residues, Tyr-108 and Tyr-503, are responsible for the deprotonation of phenolic substrates in vanillyl-alcohol oxidase (2017), J. Biol. Chem., 292, 14668-14679 .
[Ewing 2018] Ewing, T.A.; van Noord, A.; Paul, C.E.; van Berkel, W.J.H. A xylenol orange-based screening assay for the substrate specificity of flavin-dependent para-phenol oxidases (2018), Molecules, 23, 164 .
[Gygli 2017] Gygli, G.; Lucas, M.F.; Guallar, V.; van Berkel, W.J.H. The ins and outs of vanillyl alcohol oxidase Identification of ligand migration paths (2017), PLoS Comput. Biol., 13, e1005787 .